MNXR202907: reaction in the MetaNetX namespace

Reaction: daidzein + 1,5-anhydro-D-erythro-hex-1-en-3-ulose = 3''-dehydropuerarin
Mass and charge balanced.
Compounds:
- daidzein (MNXM1227; chebi:77764), C15H9O4, charge -1, SMILES O=C1C(C2=CC=C(O)C=C2)=COC2=C1C=CC([O-])=C2
- 1,5-anhydro-D-erythro-hex-1-en-3-ulose (MNXM1379459; chebi:195275), C6H8O5, charge 0, SMILES O=C1C(O)=CO[C@H](CO)[C@H]1O
- 3''-dehydropuerarin (MNXM1410586; chebi:229571), C21H17O9, charge -1, SMILES O=C1C(C2=CC=C(O)C=C2)=COC2=C([C@@H]3O[C@H](CO)[C@@H](O)C(=O)[C@H]3O)C([O-])=CC=C12
EC numbers: 4.1.99

The same reaction in each source database:
- MetaCyc RXN-23264: 3''-dehydropuerarin => 1,5-anhydro-D-erythro-hex-1-en-3-ulose + daidzein
- Rhea 78835: 3''-dehydropuerarin = 1,5-anhydro-D-erythro-hex-1-en-3-ulose + daidzein
